Protein lipoylation via endogenous pathway in Tropheryma whipplei (strain Twist) (Whipple's bacillus)

Class: Protein modification

Sub-pathway: protein N(6)-(lipoyl)lysine from octanoyl-[acyl-carrier-protein]
Step 1 of 2: Octanoyltransferase, gene lipB (TWT_463), UniProt Q83G63, EC 2.3.1.181
  octanoyl-[ACP] + L-lysyl-[protein] = N(6)-octanoyl-L-lysyl-[protein] + holo-[ACP] + H(+) [RHEA:17665]
  Location: Cytoplasm
  Function: Catalyzes the transfer of endogenously produced octanoic acid from octanoyl-acyl-carrier-protein onto the lipoyl domains of lipoate-dependent enzymes. Lipoyl-ACP can also act as a substrate although octanoyl-ACP is likely to be the physiological substrate.
  Evidence for the pathway: by sequence model
Step 2 of 2: Lipoyl synthase, gene lipA (TWT_464), UniProt Q83MU9, EC 2.8.1.8
  [[Fe-S] cluster scaffold protein carrying a second [4Fe-4S](2+) cluster] + N(6)-octanoyl-L-lysyl-[protein] + 2 oxidized [2Fe-2S]-[ferredoxin] + 2 S-adenosyl-L-methionine + 4 H(+) = [[Fe-S] cluster scaffold protein] + N(6)-[(R)-dihydrolipoyl]-L-lysyl-[protein] + 4 Fe(3+) + 2 hydrogen sulfide + 2 5'-deoxyadenosine + 2 L-methionine + 2 reduced [2Fe-2S]-[ferredoxin] [RHEA:16585]
  Cofactors: [4Fe-4S] cluster
  Location: Cytoplasm
  Evidence for the pathway: by sequence model
